2-epi-5-epi-valiolone 7-phosphate 2-epimerase
Rhea reaction RHEA:46932

Enzyme classification: EC 5.1.3.35, 2-epi-5-epi-valiolone 7-phosphate 2-epimerase
Equation: 2-epi-5-epi-valiolone 7-phosphate = 5-epi-valiolone 7-phosphate
Left side:
- 2-epi-5-epi-valiolone 7-phosphate [2-epi-5-epi-valiolone 7-phosphate(2−)]: CHEBI:84362; formula C7H11O9P, charge -2; SMILES O=C1C[C@@](O)(COP(=O)([O-])[O-])[C@@H](O)[C@H](O)[C@@H]1O
Right side:
- 5-epi-valiolone 7-phosphate [5-epi-valiolone 7-phosphate(2−)]: CHEBI:87125; formula C7H11O9P, charge -2; SMILES O=C1C[C@@](O)(COP(=O)([O-])[O-])[C@@H](O)[C@H](O)[C@H]1O
Reaction SMILES (left to right): O=C1C[C@@](O)(COP(=O)([O-])[O-])[C@@H](O)[C@H](O)[C@@H]1O>>O=C1C[C@@](O)(COP(=O)([O-])[O-])[C@@H](O)[C@H](O)[C@H]1O
Status: approved, chemically balanced.
Cross-references: KEGG R11081; MetaCyc RXN-16712

Enzymes curated in Swiss-Prot (1 proteins, 1 organisms):
- Actinoplanes sp. (strain ATCC 31044 / CBS 674.73 / SE50/110): acbO, 2-epi-5-epi-valiolone 7-phosphate 2-epimerase (Q8RMD1; experimental; PMID:12681481)

Literature: PMID:12681481
